Ortholog: calpain-5
KEGG ortholog K08574
Symbol: CAPN5
EC: 3.4.22.-

[Diseases]
- Autosomal dominant neovascular inflammatory vitreoretinopathy (H01798)

[Functional classification]
- KEGG Orthology (KO) > Brite Hierarchies > Protein families: metabolism > Peptidases and inhibitors
- Peptidases and inhibitors > Cysteine peptidases > Family C2: calpain family

[Genes in model organisms]
- Homo sapiens (human): CAPN5
- Mus musculus (house mouse): Capn5
- Caenorhabditis elegans (nematode): tra-3
- Rattus norvegicus (rat): Capn5
- Danio rerio (zebrafish): capn5b, capn5a

[Cross-references]
- GO: 0004198

[References]
- Waghray A et al. Molecular cloning and characterization of rat and human calpain-5. Biochem Biophys Res Commun 324:46-51 (2004) PMID:15464980
